Kinetic measurements of one enzymatic reaction
Gallus gallus: carbonyl reductase (NADPH) (EC 1.1.1.184).
  forward direction; rate law Michaelis-Menten; pH 6.3, 25 °C; concentration(4-Benzoylpyridine) 0 to 0.005 M, Km(4-Benzoylpyridine) 0.0026 M, concentration(NADPH) 8e-05 M, Vmax/Km(4-Benzoylpyridine) 0.1005 katal M^-1 g^-1, Vmax 0.000265 katal g^-1
  forward direction; rate law Michaelis-Menten; pH 7.2, 25 °C; Vmax 0.0001085 katal g^-1, Vmax/Km(4-Benzoylpyridine) 0.1408 katal M^-1 g^-1, concentration(NADPH) 8e-05 M, Km(4-Benzoylpyridine) 0.00077 M, concentration(4-Benzoylpyridine) 0 to 0.005 M
  forward direction; rate law Michaelis-Menten; pH 6.3, 25 °C; concentration(4-Benzoylpyridine) 0.005 M, concentration(NADPH) 0 to 8e-05 M, Km(NADPH) 2e-06 M
Gallus gallus: carbonyl reductase (NADPH) (EC 1.1.1.184). Source: Isolation of proteins with carbonyl reductase activity and prostaglandin-9-ketoreductase activity from chicken kidney (PMID 6761337).
  forward direction; tissue kidney; rate law Michaelis-Menten; pH 6.3, 25 °C; concentration(4-Benzoylpyridine) 0.005 M, concentration(NADPH) 0 to 8e-05 M, Km(NADPH) 2e-06 M
  forward direction; tissue kidney; rate law Michaelis-Menten; pH 7.2, 25 °C; concentration(4-Benzoylpyridine) 0.005 M, concentration(NADPH) 0 to 8e-05 M, Km(NADPH) 2e-06 M
  forward direction; tissue kidney; rate law Michaelis-Menten; pH 6.3, 25 °C; Vmax/Km(4-Benzoylpyridine) 0.08967 katal M^-1 g^-1, concentration(NADPH) 8e-05 M, Vmax 0.0002767 katal g^-1, Km(4-Benzoylpyridine) 0.0031 M, concentration(4-Benzoylpyridine) 0 to 0.005 M
  forward direction; tissue kidney; rate law Michaelis-Menten; pH 7.2, 25 °C; concentration(NADPH) 8e-05 M, Km(4-Benzoylpyridine) 0.00077 M, concentration(4-Benzoylpyridine) 0 to 0.005 M, Vmax/Km(4-Benzoylpyridine) 0.1152 katal M^-1 g^-1, Vmax 8.884e-05 katal g^-1
  forward direction; tissue kidney; rate law Michaelis-Menten; pH 7.2, 25 °C; Km(NADPH) 2e-06 M, concentration(4-Benzoylpyridine) 0.005 M, concentration(NADPH) 0 to 8e-05 M
  forward direction; tissue kidney; inhibited by p-Chloromercuribenzoate
Homo sapiens: carbonyl reductase (NADPH) (EC 1.1.1.184).
  forward direction; rate law Michaelis-Menten; recombinant; pH 7, 25 °C; kcat 6.3 s^-1, concentration(NADPH) 5e-05 M, concentration(4-Benzoylpyridine) 0 to 0.0025 M, Km(4-Benzoylpyridine) 0.00029 M
  forward direction; rate law Michaelis-Menten; recombinant; pH 6.5, 25 °C; concentration(4-Benzoylpyridine) 1e-06 M, Km(NADPH) 6.2e-06 M, concentration(NADPH) 0 to 0.00013 M
  forward direction; rate law Michaelis-Menten; recombinant; pH 6.5, 25 °C; concentration(NADPH) 0.00013 M, kcat 0.01167 s^-1, Km(4-Benzoylpyridine) 0.0003 M, kcat/Km(4-Benzoylpyridine) 38.33 M^-1 s^-1
  forward direction; rate law Michaelis-Menten; recombinant; pH 6.5, 25 °C; concentration(NADPH) 0 to 0.00013 M, Km(NADPH) 3.8e-05 M, concentration(4-Benzoylpyridine) 1e-06 M
Homo sapiens: carbonyl reductase (NADPH) (EC 1.1.1.184), CBR3 (O75828). Source: Carbonyl reductase from human testis: purification and comparison with carbonyl reductase from human brain and rat testis (PMID 1540623).
  forward direction; tissue testis; rate law Michaelis-Menten; 30 °C; Km(4-Benzoylpyridine) 0.00039 M, concentration(NADPH) 0.0001 M
  forward direction; tissue testis; rate law Michaelis-Menten; 30 °C; concentration(NADPH) 0.0001 M, Km(4-Benzoylpyridine) 0.00031 M
  forward direction; tissue testis; rate law Michaelis-Menten; 30 °C; concentration(NADPH) 0.0001 M, Km(4-Benzoylpyridine) 0.00045 M
  forward direction; tissue brain; rate law Michaelis-Menten; 30 °C; Km(4-Benzoylpyridine) 0.00042 M, concentration(NADPH) 0.0001 M
  forward direction; tissue brain; rate law Michaelis-Menten; 30 °C; concentration(NADPH) 0.0001 M, Km(4-Benzoylpyridine) 0.00032 M
  forward direction; tissue brain; rate law Michaelis-Menten; 30 °C; concentration(NADPH) 0.0001 M, Km(4-Benzoylpyridine) 0.00044 M
Homo sapiens: carbonyl reductase (NADPH) (EC 1.1.1.184), CBR1 (P16152). Source: Identification of the reactive cysteine residue (Cys227) in human carbonyl reductase (PMID 10091578).
  forward direction; tissue placenta
  values for wildtype, pH 7.0, 25.0 °C: Km(4-Benzoylpyridine) 0.00029 M, kcat(4-Benzoylpyridine) 6.3 s^-1
  values for mutant C26A, pH 7.0, 25.0 °C: Km(4-Benzoylpyridine) 0.00023 M, kcat(4-Benzoylpyridine) 3.7 s^-1
  values for mutant C122A, pH 7.0, 25.0 °C: Km(4-Benzoylpyridine) 0.00033 M, kcat(4-Benzoylpyridine) 4.7 s^-1
  values for mutant C150A, pH 7.0, 25.0 °C: Km(4-Benzoylpyridine) 0.00027 M, kcat(4-Benzoylpyridine) 5.4 s^-1
Homo sapiens: carbonyl reductase (NADPH) (EC 1.1.1.184), CBR1 (P16152). Source: Different functions between human monomeric carbonyl reductase 3 and carbonyl reductase 1 (PMID 18493841).
  forward direction; rate law Michaelis-Menten; recombinant; pH 6.5, 25 °C; kcat 6.667 s^-1, concentration(NADPH) 0.00013 M, kcat/Km(4-Benzoylpyridine) 1.833e+04 M^-1 s^-1, Km(4-Benzoylpyridine) 0.00036 M

Reaction: H+ + NADPH + 4-Benzoylpyridine <-> NADP+ + Phenyl(pyridin-4-yl)methanol (SABIO-RK)